Curated chemical-gene interactions, Comparative Toxicogenomics Database
Organism: Homo sapiens

The compound binds to protein:
- TAS1R2, TAS1R3 (PMID 20302879)

Interactions in context:
- the compound results in increased activity of [TAS1R2 protein binds to TAS1R3 protein] (PMID 20173092)

Compound: trichlorosucrose (MeSH C026285)
